IFT74: pathway-derived functional interactions
Reactome functional interaction network. Organism: Homo sapiens.

- IFT74 is functionally linked, without direction, to [same complex, shared input] CLUAP1, DYNC2H1, DYNC2I1, DYNC2I2, DYNC2LI1, DYNLL1, DYNLL2, DYNLRB1, DYNLRB2, IFT122, IFT140, IFT172, IFT20, IFT22, IFT25, IFT27, IFT43, IFT46, IFT52, IFT56, IFT57, IFT70B, IFT80, IFT81, IFT88, KIF3A, KIF3B, KIF3C, KIFAP3, TRAF3IP1, TTC21B, WDR19, WDR35.